Plausible molecular mechanism of Zn-modified coatings modulating of osteogenic differentiation of BM-PCs through the TGFB/Smad signaling pathway
Zinc-modified Calcium Silicate Coatings Promote Osteogenic Differentiation through TGF-β/Smad Pathway and Osseointegration in Osteopenic Rabbits. Jiangming Yu, et al. Sci Rep. 2017;7:3440. PMC5469779, Figure 7

Plausible molecular mechanism of Zn-modified coatings modulating of osteogenic differentiation of BM-PCs through the TGF-β/Smad signaling pathway.

Possible Homo sapiens genes, matched automatically to the figure's text: SMAD2, SMAD5, SMAD3, SMAD4, SMAD9, SMAD6, SMAD7, SMAD1
